Organism: Yersinia pseudotuberculosis serotype IB (strain PB1/+)

Sub-pathway: UMP from uracil
Step 1 of 1: Uracil phosphoribosyltransferase, gene upp (YPTS_2899), UniProt B2K9J9, EC 2.4.2.9
  UMP + diphosphate = 5-phospho-alpha-D-ribose 1-diphosphate + uracil [RHEA:13017]
  Cofactors: Mg(2+)
  Regulation: Allosterically activated by GTP.
  Evidence for the pathway: by sequence model

Sub-pathway: UMP from uridine
Step 1 of 1: Uridine kinase, gene udk (YPTS_1646), UniProt B2JZK5, EC 2.7.1.48
  uridine + ATP = UMP + ADP + H(+) [RHEA:16825]
  cytidine + ATP = CMP + ADP + H(+) [RHEA:24674]
  Location: Cytoplasm
  Evidence for the pathway: by sequence model

Pathway: UMP biosynthesis via salvage pathway (pyrimidine metabolism) in Yersinia pseudotuberculosis serotype IB (strain PB1/+).
